# Gip1p/Glc7p complex
Organism: Saccharomyces cerevisiae S288C
Source: CYC2008 curated catalogue

Subunits:
- GIP1
- GLC7

Method: Two-hybrid,Affinity Capture-Western
References: PMID 8754819